PdxR3 regulon
Nocardioides sp. JS614, RegPrecise 3

Biological process: Pyridoxine biosynthesis
Regulator family: GntR/MocR
Regulator locus tag: Noca_3373
Regulog: PdxR3 - Frankineae/Propionibacterineae/Pseudonocardiaceae
Regulator type: Transcription factor
Size: 1 genes in 1 operons
Method: comparative genomics reconstruction; positions are relative to the first gene's start codon

Regulated operons:
- COG2364. Site: CAGGCCACTCT-(4)-CGATTGGCTAT-(7)-AAGGCCAATCT at -60 (score 13.3). Genes: COG2364 (Noca_3372): putative integral membrane protein.
